An enzyme

Reaction
  S-adenosyl-L-methionine + N-acetylneuraminate = S-adenosyl-L-homocysteine + N-acetyl-8-O-methyl-neuraminate

Reactions in KEGG
  S-Adenosyl-L-methionine + N-Acetylneuraminate <=> S-Adenosyl-L-homocysteine + N-Acetyl-8-O-methyl-neuraminate (R13501)

Substrates
  S-adenosyl-L-methionine; N-acetylneuraminate

Products
  S-adenosyl-L-homocysteine; N-acetyl-8-O-methyl-neuraminate

The enzyme described above: sialate 8-O-methyltransferase
EC 2.1.1.402
Class: Transferases > Transferring one-carbon groups > Methyltransferases
Systematic name: S-adenosyl-L-methionine:sialate-8-O-methyltransferase
Also called: N-acetylneuraminate 8-O-methyltransferase

Comment
  The enzyme has been isolated from gonads of the starfish Asterias rubens. It methylates N-glycolylneuraminate with equal specificity. Oligosaccharides containing N-acetyl-alpha-neuraminyl-(2->3)-beta-D-galactosyl-(1->3)-N-acetyl-D-galactosyl structures are also methylated.

History
  EC 2.1.1.402 created 2025

References
  Bergwerff AA et al. Nature and biosynthesis of sialic acids in the starfish Asterias rubens. Identification of sialo-oligomers and detection of S-adenosyl-L-methionine: N-acylneuraminate 8-O-methyltransferase and CMP-N-acetylneuraminate monooxygenase activities. Biochimie 74:25-37 (1992) PMID:1576206
  Kelm A et al. The biosynthesis of 8-O-methylated sialic acids in the starfish Asterias rubens--isolation and characterisation of S-adenosyl-L-methionine:sialate-8-O-methyltransferase. Eur J Biochem 251:874-84 (1998) PMID:9490063
